corexit 9500
Rattus norvegicus, Comparative Toxicogenomics Database, MeSH C470995

Corexit 9500 results in decreased expression of protein:
- Omp, Th (PMID 21916746)
